TRIM56: innate immunity interactions
Curated in InnateDB. Organism: Homo sapiens.

TICAM1 interacts with TRIM56 (physical association). anti tag coimmunoprecipitation, epithelial cell, cervical cancer cell line, PMID 22948160; affinity chromatography technology, PMID 22948160
TRIM56 interacts with TMEM173 (physical association). affinity chromatography technology, PMID 21074459; anti tag coimmunoprecipitation, epithelial cell, embryonic kidney cell line, PMID 25505063